Glycolysis in Borreliella afzelii (strain PKo) (Borrelia afzelii)

Class: Carbohydrate degradation

Sub-pathway: D-glyceraldehyde 3-phosphate and glycerone phosphate from D-glucose
Step 2 of 4: Glucose-6-phosphate isomerase, gene pgi (BAPKO_0774), UniProt Q0SMC6, EC 5.3.1.9
  alpha-D-glucose 6-phosphate = beta-D-fructose 6-phosphate [RHEA:11816]
  Location: Cytoplasm
  Function: Catalyzes the reversible isomerization of glucose-6-phosphate to fructose-6-phosphate.
  Evidence for the pathway: by sequence model

Sub-pathway: D-glyceraldehyde 3-phosphate from glycerone phosphate
Step 1 of 1: Triosephosphate isomerase, gene tpiA (BAPKO_0055), UniProt Q0SPB0, EC 5.3.1.1
  D-glyceraldehyde 3-phosphate = dihydroxyacetone phosphate [RHEA:18585]
  Location: Cytoplasm
  Evidence for the pathway: by sequence model

Sub-pathway: pyruvate from D-glyceraldehyde 3-phosphate
Step 2 of 5: Phosphoglycerate kinase, gene pgk (BAPKO_0056), UniProt Q0SPA9, EC 2.7.2.3
  (2R)-3-phosphoglycerate + ATP = (2R)-3-phospho-glyceroyl phosphate + ADP [RHEA:14801]
  Location: Cytoplasm
  Evidence for the pathway: by sequence model
Step 3 of 5: 2,3-bisphosphoglycerate-dependent phosphoglycerate mutase, gene gpmA (BAPKO_0702), UniProt Q0SMJ5, EC 5.4.2.11
  (2R)-2-phosphoglycerate = (2R)-3-phosphoglycerate [RHEA:15901]
  Function: Catalyzes the interconversion of 2-phosphoglycerate and 3-phosphoglycerate.
  Evidence for the pathway: by sequence model
Step 4 of 5: Enolase, gene eno (BAPKO_0346), UniProt Q0SNH5, EC 4.2.1.11
  (2R)-2-phosphoglycerate = phosphoenolpyruvate + H2O [RHEA:10164]
  Cofactors: Mg(2+)
  Location: Cytoplasm. Secreted. Cell surface
  Evidence for the pathway: by sequence model
